Possible Homo sapiens genes, matched automatically to the figure's text: IL1B, ANAPC5, NOD2, TAX1BP1, RNF11, ITCH, TRAF6

Caption: Figure 1. Schematic diagram depicting A20-mediated regulation of inflammatory pathways. The model represents the two phases of feedback inhibition of inflammation with A20 (tnfaip3) as a central player. In the first phase, several stimuli such as TNFα, IL-1β, and IL-17 induce A20 mRNA expression along with other inflammatory proteins. A20 induction is essential as it acts as a feedback inhibitor of its inducing inflammatory pathways. This regulation happens in the second phase where A20 functions as deubiquitinase enzyme and targets adaptor proteins such as Traf6 and RIP1, resulting in downregulation of inflammatory gene expression. These targets vary by the pathway being regulated and have been depicted in parentheses next to the stimulus being targeted. Further, several proteins such as Tax1BP1, Itch and RNF11 assist A20 in its role as a watchdog of inflammatory pathways. However, in case of IL-17, A20 does not require these adaptors and instead associates with Anapc5.
Paper: IL-17 signaling and A20. Abhishek V Garg, et al. Cell Cycle. 2013 Nov 15;12(22):3459-3460. PMC3906328, F1
Pathway figure: IL-17 signaling and A20
